Organism: Homo sapiens
Source: PhosphoSitePlus regulatory sites

Modified sites with a known effect (4):
- S91 phosphorylation: ASFHAYDsHTNTYYL | domain AA_permease_N | process: signaling pathway regulation | note: WNK-SPAK-OSR1 pathway | PMID 21321328
- T100 phosphorylation: TNTYYLQtFGHNTMD | domain AA_permease_N | process: signaling pathway regulation | note: WNK-SPAK-OSR1 pathway | PMID 21321328
- T105 phosphorylation: LQTFGHNtMDAVPKI | domain AA_permease_N | function: activity, induced | process: signaling pathway regulation | note: WNK-SPAK-OSR1 pathway | PMID 21321328
- S130 phosphorylation: GPKVNRPsLLEIHEQ | domain AA_permease_N | function: activity, induced | process: signaling pathway regulation | note: WNK-SPAK-OSR1 pathway | PMID 21321328

Protein: SLC12A1 (solute carrier family 12 member 1)
Protein type: Membrane protein, integral; Membrane protein, multi-pass; Transporter; Transporter, SLC family
UniProt: Q13621
